Summary of metabolic FGFs
Metabolic fibroblast growth factors (FGFs): Mediators of energy homeostasis. Kathleen R. Markan, et al. Semin Cell Dev Biol. ;53:85-93. PMC4814376, Fig. 1

Summary of metabolic FGFs. The metabolic FGFs are produced by specific tissues and signal in either an endocrine or autocrine/paracrine fashion to target cells through FGFR4 or FGFR1, complexed with or without β-klotho, to regulate metabolism. FGF15/19 signaling through hepatic FGFR4/β-klotho regulates the indicated hepatic processes (except glucose effectiveness which occurs through central effects), while the direct cellular targets of FGF21 through FGFR1/β-klotho signaling remain unclear. Endogenous FGF1 acts in an autocrine/paracrine manner to signal through FGFR1 independent of β-klotho. Although the metabolic FGFs possess different physiological functions, they produce similar pharmacological actions in models of metabolic disease through a common FGFR1-mediated pathway.

Automatic matches of the figure's words to Homo sapiens gene names (unchecked): FGF19, FGF21, FGF1, FGFR1, FGFR4
